MNXR190257: D fructose transport in via proton symport

Reaction: PMF (MNXM01) [side 1] + beta-D-fructose (MNXM1364098) [side 1] = PMF (MNXM01) [side 2] + beta-D-fructose (MNXM1364098) [side 2]
Mass and charge balanced. Transport between compartments.
Compounds:
- PMF (MNXM01; mnx:PMF), H, charge 1, SMILES [H+]
- beta-D-fructose (MNXM1364098; chebi:28645), C6H12O6, charge 0, SMILES OC[C@H]1O[C@](O)(CO)[C@@H](O)[C@@H]1O

The same reaction in each source database:
- BiGG FRUt2 (D fructose transport in via proton symport): D-Fructose [cytosol] + H+ [cytosol] = D-Fructose [extracellular] + H+ [extracellular]
- BiGG FRUt3 (D-fructose transport in via proton symport (periplasm)): D-Fructose [cytosol] + H+ [cytosol] = D-Fructose [periplasm] + H+ [periplasm]
- ModelSEED rxn29546 (TRANS-RXNAVI-26524.ce.brachyexp.BETA-D-FRUCTOSE_BETA-D-FRUCTOSE): H+ [outside] + beta-D-Fructose [outside] = H+ [inside] + beta-D-Fructose [inside]
- VMH FRUt2r: h [extracellular] + D-Fructose [extracellular] => h [cytosol] + D-Fructose [cytosol]
- VMH FRUt2rpp: h [periplasm] + D-Fructose [periplasm] => h [cytosol] + D-Fructose [cytosol]
